Regulon: GlnR regulon
Species: Staphylococcus capitis SK14
Database: RegPrecise 3
Biological process: Nitrogen assimilation
Effector: Feedback-inhibited GlnA, glutamine synthetase
Regulator family: MerR
Regulator locus tag: STACA0001_1553
Regulog: GlnR - Staphylococcaceae
Regulator type: Transcription factor
Regulation mode: repressor
Size: 3 genes in 2 operons
Method: comparative genomics reconstruction; positions are relative to the first gene's start codon

Regulated operons:
- nrgA. Site: ATGTCACTTAATCTTACAC at -96 (score 5.3). Genes: nrgA (STACA0001_2123): ammonium transporter.
- glnR-glnA. Site: ATGTTAGAAAACCTTACAT at -85 (score 6). Genes: glnR (STACA0001_1553): HTH-type transcriptional regulator GlnR; glnA (STACA0001_1554): glutamine synthetase.
